Compound: Glycoprotein phospho-D-mannose
KEGG compound C04010

Properties:
* Formula: C6H12O9PR

Reactions:
* Glycoprotein N-acetyl-D-glucosaminyl-phospho-D-mannose + H2O <=> N-Acetyl-D-glucosamine + Glycoprotein phospho-D-mannose (R04373, EC 3.1.4.45)

Comment:
* Generic compound in reaction hierarchy

Cross-references:
* PubChem: 6719
